A human disease entry

Genes
* ATIC (5-aminoimidazole-4-carboxamide ribonucleotide formyltransferase/IMP cyclohydrolase)

Pathways
* One carbon pool by folate (hsa00670)
* Purine metabolism (hsa00230)
* Antifolate resistance (hsa01523)

Name of this disease: AICA-ribosiduria
KEGG disease H00966
Also called: ATIC deficiency
Category: Inherited metabolic disorder

AICA-ribosiduria is a neurologically devastating inborn error of purine biosynthesis caused by mutation of ATIC. Defects of purine metabolism are characterised by abnormal concentrations of substrates of defective enzymes and/or their metabolites in cells or body fluids.

Classification
* Human diseases in ICD-11 classification > 05 Endocrine, nutritional or metabolic diseases > Metabolic disorders > Inborn errors of metabolism > 5C55  Inborn errors of purine, pyrimidine or nucleotide metabolism

Cross-references
* ICD-11: 5C55.0Y
* MeSH: C563876
* OMIM: 608688

References
* Marie S et al. AICA-ribosiduria: a novel, neurologically devastating inborn error of purine biosynthesis caused by mutation of ATIC. Am J Hum Genet 74:1276-81 (2004) doi:10.1086/421475
* Hornik P et al. Diagnosing AICA-ribosiduria by capillary electrophoresis. J Chromatogr B Analyt Technol Biomed Life Sci 843:15-9 (2006) doi:10.1016/j.jchromb.2006.05.020
